Iron uptake and transport

Organism: Homo sapiens
Source: Reactome R-HSA-917937; GO: intracellular iron ion homeostasis (GO:0006879)

The transport of iron between cells is mediated by transferrin. However, iron can also enter and leave cells not only by itself, but also in the form of heme and siderophores. When entering the cell via the main path (by transferrin endocytosis), its goal is not the (still elusive) chelated iron pool in the cytosol nor the lysosomes but the mitochondria, where heme is synthesized and iron-sulfur clusters are assembled (Kurz et al,2008, Hower et al 2009, Richardson et al 2010).
Evidence (PubMed): 19381358, 18259769, 20495089

Parent pathway: Transport of small molecules
Contains the pathways:
- Transferrin endocytosis and recycling

Steps, following the curated links (steps without a link are placed after those that make their inputs):

Step 1: SLC40A1:HEPH:6Cu2+ transports Fe2+ from cytosol to extracellular region
Fe2+ [cytosol] => Fe2+ [extracellular region]
Enzyme or catalyst: SLC40A1:HEPH:6Cu2+ [plasma membrane], ferrous iron transmembrane transporter activity
The primary site for absorption of dietary iron is the duodenum. Ferrous iron (Fe2+) is taken up from the gut lumen across the apical membranes of enterocytes and released into the portal vein circulation across basolateral membranes.
The human gene SLC40A1 encodes the metal transporter protein MTP1 (aka ferroportin or IREG1). This protein resides on the basolateral membrane of enterocytes and mediates ferrous iron efflux into the portal vein (Schimanski et al. 2005). MTP1 colocalizes with hephaestin (HEPH) which stablizes MTP1 and is necessary for the efflux reaction to occur (Han & Kim 2007, Chen et al. 2009). As well as the dudenum, MTP1 is also highly expressed on macrophages (where it mediates iron efflux from the breakdown of haem) and the placenta (where it may mediate the transport of iron from maternal to foetal circulation). It is also expressed in muscle and spleen.
Where:
  SLC40A1:HEPH:6Cu2+ = complex of SLC40A1, 6 Cu2+, HEPH
Evidence (PubMed): 15692071, 17486601, 19452451
Leads to: step 2

Step 2: Oxidation of Fe2+ by hephaestin
O2 + 4 H+ + 4 Fe2+ => 2 H2O + 4 Fe3+
Compartment: extracellular region
Enzyme or catalyst: SLC40A1:HEPH:6Cu2+ [plasma membrane], ferroxidase activity (EC 1.16.3.1)
Hephaestin oxidizes ferrous iron (Fe2+) to ferric iron (Fe3+) after export from duodenal cells to enable its transport via transferrin (Griffiths et al, 2005).
Evidence (PubMed): 16274220
Leads to: step 10

Step 3: LCN2:2,5DHBA binds Fe3+
LCN2:2,5DHBA + Fe3+ => LCN2:2,5DHBA:Fe3+
Compartment: extracellular region
Neutrophil gelatinase associated lipocalin (LCN2, NGAL) is a member of the lipocalin superfamily that is involved in iron trafficking both in and out of cells. LCN2 binds iron via an association with 2,5 dihydroxybenzoic acid (2,5DHBA), a siderophore that shares structural similarities with bacterial enterobactin, and delivers or removes iron from the cell via interacting with different receptors, depending on cellular requirement (Goetz et al. 2002, Devireddy et al. 2010). LCN2 is a potent bacteriostatic agent in iron limiting conditions therefore it is proposed that LCN2 participates in the antibacterial iron depletion strategy of the innate immune system (Flo et al. 2004).
Where:
  LCN2:2,5DHBA = complex of 2.5DHBA, LCN2
  2.5DHBA = 2,5-dihydroxybenzoic acid
  LCN2:2,5DHBA:Fe3+ = complex of LCN2:2,5DHBA, Fe3+
Evidence (PubMed): 20550936, 15531878, 12453412

Step 4: SLC22A17 binds LCN2:2,5DHBA:Fe3+
SLC22A17 [plasma membrane] + LCN2:2,5DHBA:Fe3+ [extracellular region] => SLC22A17:LCN2:2,5DHBA:Fe3+ [plasma membrane]
Neutrophil gelatinase-associated lipocalin (LCN2, NGAL) is a member of the lipocalin superfamily that is involved in iron trafficking both in and out of cells (Goetz et al. 2002). LCN2 binds iron through association with 2,5-dihydroxybenzoic acid (2,5DHBA), a siderophore that shares structural similarities with bacterial enterobactin, and delivers or removes iron from the cell, depending on the context. The iron-bound form of LCN2 (holo-LCN2) is internalised following binding to the solute carrier family 22 member 17 (SLC22A17) receptor, leading to release of iron which increases intracellular iron concentration and subsequent inhibition of apoptosis. This step is inferred from experiments using the highly homologous 24p3 mouse lipocalin and 24p3R mouse cell surface receptor (Devireddy et al. 2005). During infection, bacteria scavenge iron from the host cell and transfer it to the pathogen cell. Upon encountering invading bacteria, Toll-like receptors on immune cells can stimulate the transcription, translation and secretion of LCN2. LCN2 can then limit bacterial growth by sequestrating the iron-laden siderophore so this event is pivotal in the innate immune response to bacterial infection (Flo et al. 2004).
Where:
  SLC22A17:LCN2:2,5DHBA:Fe3+ = complex of SLC22A17, LCN2:2,5DHBA:Fe3+
Evidence (PubMed): 15531878, 16377569, 12453412

Step 5: Fe3+ dissociates from SLC22A17:LCN2:2,5DHBA
SLC22A17:LCN2:2,5DHBA:Fe3+ [plasma membrane] => SLC22A17:LCN2:2,5DHBA [plasma membrane] + Fe3+ [cytosol]
Enzyme or catalyst: SLC22A17 [plasma membrane], transmembrane transporter activity
Neutrophil gelatinase-associated lipocalin (LCN2, NGAL) is a member of the lipocalin superfamily that is involved in iron trafficking both in and out of cells (Goetz et al. 2002). LCN2 binds iron through association with 2,5-dihydroxybenzoic acid (2,5DHBA), a siderophore that shares structural similarities with bacterial enterobactin, and delivers or removes iron from the cell, depending on the context. The iron-bound form of LCN2 (holo-LCN2) is internalised following binding to the solute carrier family 22 member 17 (SLC22A17) receptor, leading to release of iron which increases intracellular iron concentration and subsequent inhibition of apoptosis. This step is inferred from experiments using the highly homologous 24p3 mouse lipocalin and 24p3R mouse cell surface receptor (Devireddy et al. 2005).
Where:
  SLC22A17:LCN2:2,5DHBA = complex of SLC22A17, LCN2:2,5DHBA
Evidence (PubMed): 15531878, 16377569, 12453412

Step 6: Reduction of extracellular Fe3+
e- + Fe3+ => Fe2+
Compartment: extracellular region
Enzyme or catalyst: CYBRD1:Heme [plasma membrane], oxidoreductase activity, acting on metal ions (EC 1.16)
Cytochrome b reductase 1 not only reduces ferrous iron in the brush-border membrane but also in the airways. It is upregulated on iron starvation. However, its electron donor molecule is still unknown (Oakhill et al, 2007; Turi et al, 2006).
Where:
  e- = electron
  CYBRD1:Heme = complex of 2 heme, CYBRD1
  heme = ferroheme b(2-)
Evidence (PubMed): 18194661, 16510471
Leads to: step 7

Step 7: SLC11A2 cotransports Fe2+, H+ from extracellular region to cytosol
H+ [extracellular region] + Fe2+ [extracellular region] => Fe2+ [cytosol] + H+ [cytosol]
Enzyme or catalyst: SLC11A2 [plasma membrane], iron ion transmembrane transporter activity
The primary site for absorption of dietary iron is the duodenum. Ferrous iron (Fe2+) is taken up from the gut lumen across the apical membranes of enterocytes and released into the portal vein circulation across basolateral membranes. The human gene SLC11A2 encodes the divalent cation transporter DCT1 (NRAMP2, Natural resistance-associated macrophage protein 2). DCT1 resides on the apical membrane of enterocytes and mediates the uptake of many metal ions, particularly ferrous iron, into these cells (Tandy et al. 2000).
Evidence (PubMed): 10625641
Leads to: step 8
Leads on, in another pathway, to: NRAMP1 transports divalent metal ions across phagosomal membranes of macrophages (in Metal ion SLC transporters)

Step 8: Ferroportin mediates iron efflux on macrophages
Fe2+ [cytosol] => Fe2+ [extracellular region]
Enzyme or catalyst: SLC40A1:CP:6Cu2+ [plasma membrane], iron ion transmembrane transporter activity
SLC40A1 (MTP1 aka ferroportin or IREG1) is highly expressed on macrophages where it mediates iron efflux from the breakdown of haem (Schimanski et al. 2005). SLC40A1 colocalizes with ceruloplasmin (CP) which stablizes SLC40A1 and is necessary for the efflux reaction to occur (Texel et al. 2008). Six copper ions are required as cofactor. Ceruloplasmin (CP) also catalyses the conversion of iron from ferrous (Fe2+) to ferric form (Fe3+), thereby assisting in its transport in the plasma in association with transferrin, which can only carry iron in the ferric state. As well as being expressed on macrophages, SLC40A1 is also highly expressed in the duodenum, placenta (where it may mediate the transport of iron from maternal to foetal circulation), muscle and spleen.
Where:
  SLC40A1:CP:6Cu2+ = complex of SLC40A1, CP, 6 Cu2+
Evidence (PubMed): 19021540, 15692071

Step 9: Oxidation of Fe2+ by ceruloplasmin
O2 + 4 H+ + 4 Fe2+ => 2 H2O + 4 Fe3+
Compartment: extracellular region
Enzyme or catalyst: SLC40A1:CP:6Cu2+ [plasma membrane], ferroxidase activity (active unit: CP) (EC 1.16.3.1)
In tissues other than the duodenum, ceruloplasmin (CP), in complex with SLC40A1 and 6 copper ions, oxidises ferrous iron (Fe2+) to ferric iron (Fe3+) after it is exported from the cell (Sato et al. 1990).
Evidence (PubMed): 2154449
Leads to: step 10

Step 10: apoTF binds 2Fe3+ to form holoTF
apoTF + 2 Fe3+ => holoTF
Compartment: extracellular region
Transferrin (TF) is the main transporter of iron in the blood. The apo-form of TF can take up two ferric iron ions (Fe3+) to form holoTF (Wally et al. 2006).
Where:
  holoTF = complex of apoTF, 2 Fe3+
Evidence (PubMed): 16793765
Leads to: Transferrin endocytosis and recycling
Leads on, in another pathway, to: TFRC dimer binds 2xholoTF (in Transferrin endocytosis and recycling)

Step 11: CUL1, SKP1, FBXL5 bind
FBXL5 + Skp1 + Cul1 => SKP1:CUL1:FBXL5
Compartment: cytosol
Cellular iron homeostasis is maintained by the coordinate posttranscriptional regulation of iron metabolism genes. The E3 ubiquitin ligase complex comprising the F-box/LRR-repeat protein 5 (FBXL5) protein, S-phase kinase-associated protein 1 (SKP1), cullin 1 (CUL1) and NEDD8. This complex targets iron-responsive element-binding protein 2 (IREB2) for proteasomal degradation in iron-replete cells (Vashisht et al. 2009, Salahudeen et al. 2009). Here, CUL1, FBXF5 and SKP1 bind.
Where:
  SKP1:CUL1:FBXL5 = complex of FBXL5, Skp1, Cul1
Evidence (PubMed): 19762596, 19762597
Leads to: step 12

Step 12: NEDD8 binds CUL1 (in SKP1:CUL1:FXBL5)
NEDD8 + SKP1:CUL1:FBXL5 => SKP1:FBXL5:CUL1:NEDD8
Compartment: cytosol
Cellular iron homeostasis is maintained by the coordinate posttranscriptional regulation of iron metabolism genes. The E3 ubiquitin ligase complex comprising the F-box/LRR-repeat protein 5 (FBXL5) protein, S-phase kinase-associated protein 1 (SKP1), cullin 1 (CUL1) and NEDD8. NEDD8 (Neddylin, Neural precursor cell expressed developmentally down-regulated protein 8) is a ubiquitin-like protein which plays an important role in cell cycle control and embryogenesis. NEDD8 covalently attachs to cullins (eg CUL1) and activates their associated E3-ubiquitin ligase activity thus promoting polyubiquitination and proteasomal degradation of cyclins and other regulatory proteins (Hori et al. 1999).
Where:
  SKP1:FBXL5:CUL1:NEDD8 = complex of NEDD8, SKP1:CUL1:FBXL5
Evidence (PubMed): 10597293
Leads to: step 13

Step 13: SKP1:FBXL5:CUL1:NEDD8 ubiquitinylates IREB2
IREB2 + 3 ubiquitin => Ub-K-IREB2
Compartment: cytosol
Enzyme or catalyst: SKP1:FBXL5:CUL1:NEDD8, ubiquitin-protein transferase activity (EC 6.3.2.19)
Cellular iron homeostasis is maintained by the coordinate posttranscriptional regulation of iron metabolism genes. The E3 ubiquitin ligase complex containing the F-box/LRR-repeat protein 5 (FBXL5) protein (SKP1:FBXL5:CUL1:NEDD8) targets iron-responsive element-binding protein 2 (IREB2) for proteasomal degradation in iron-replete cells (Vashisht et al. 2009, Salahudeen et al. 2009). Cullin-1 (CUL1) is in neddylated form (NEDD8) which allows it to associate with this complex.
Where:
  ubiquitin = any of RPS27A(1-76), UBA52(1-76), UBB(1-76), UBB(77-152), UBB(153-228), UBC(1-76), UBC(77-152), UBC(153-228), UBC(229-304), UBC(305-380), UBC(381-456), UBC(457-532), UBC(533-608), UBC(609-684)
  Ub-K-IREB2: with ubiquitinylated lysine
Evidence (PubMed): 19762596, 19762597

Step 14: ACO1, IREB2 bind IREs in TFRC, ALAD, FTL, FTH1 mRNAs
TFRC, ALAD, FTL, FTH1 mRNAs + ACO1, IREB2 => ACO1, IREB2:TFRC, ALAD, FTL, FTH1 mRNAs
Compartment: cytosol
Enzyme or catalyst: ACO1, IREB2, mRNA regulatory element binding translation repressor activity
Negative regulators: Fe2+ | GLRX3
Iron and citrate are essential for the metabolism of most organisms so their regulation is critical for normal physiology and survival. Depending on cellular conditions, cytoplasmic aconitate hydratase (ACO1 aka iron regulatory protein 1, IRP1) can assume two different functions. During iron scarcity or oxidative stress, ACO1 functions as IRP1, binding to iron responsive elements (IREs) to modulate the translation of iron metabolism genes. In iron-rich conditions, IRP1 binds an iron-sulfur cluster (4Fe-4S) to function as a cytosolic aconitase. This functional duality of IRP1 connects the translational control of iron metabolising proteins to cellular iron levels.
During iron scarcity, ACO1 and iron-responsive element-binding protein 2 (IREB2) bind with high affinity to RNA stem-loops known as iron-responsive elements (IREs) present in the 5' untranslated region of the mRNAs of ferritin (composed of heavy and light subunits, FTH1 and FTL) and the erythroid form of aminolevulinic acid synthase (ALAD) and in the 3' untranslated region of the mRNA of the transferrin receptor (TFRC). Binding of ACO1 or IREB2 prevents translation of FTH1:FTL and ALAD and protects the mRNA of TFRC from degradation. ACO1 and IREB2 perform an important metabolic function in response to low intracellular iron levels by interacting with iron protein mRNAs to increase net iron uptake (via TFRC) and decrease sequestration (via FT) and utilisation (via ALAD) of iron (Kaptain et al. 1991, Philpott et al. 1994, Samaniego et al. 1994).
Glutaredoxin-3 (GLRX3) is essential for both transcriptional iron regulation and intracellular iron distribution. Silencing of human Grx3 expression in HeLa cells decreases the activities of several cytosolic Fe-S proteins, for example, iron-regulatory protein 1 (ACO1), a major component of posttranscriptional iron regulation. As a consequence, Grx3-depleted cells show decreased levels of ferritin and increased levels of transferrin receptor, features characteristic of cellular iron starvation (Haunhorst et al. 2013).
Where:
  TFRC, ALAD, FTL, FTH1 mRNAs = any of ALAD mRNA, TFRC (RNA), FTH1 mRNA, FTL mRNA
  ACO1, IREB2 = any of ACO1, IREB2
  ACO1, IREB2:TFRC, ALAD, FTL, FTH1 mRNAs = complex of TFRC, ALAD, FTL, FTH1 mRNAs, ACO1, IREB2
Evidence (PubMed): 1946430, 7983023, 8041788, 23615448

Step 15: CANDI binds CUL1
CAND1 + Cul1 => CANDI:CUL1
Compartment: cytosol
Cullin-associated NEDD8-dissociated protein 1 (CANDI, TIP120) is a key assembly factor of SCF (SKP1-CUL1-F-box protein) E3 ubiquitin ligase complexes, acting as a F-box protein exchange factor. CANDI binds cullin-1 (CUL1), preventing its association with SKP1 thereby disrupting the formation of SCF complexes. Neddylated CUL1 prevents CANDI binding (Zheng et al. 2002, Goldenberg et al. 2004).
Where:
  CANDI:CUL1 = complex of CAND1, Cul1
Evidence (PubMed): 15537541, 12504026

Step 16: heme b(in) = heme b(out)
ferroheme [cytosol] => heme [extracellular region]
Enzyme or catalyst: FLVCR1-1 [plasma membrane], heme transmembrane transporter activity
Heme is utilised as a prosthetic group in the production of hemoproteins inside cells. However, when intracellular heme accumulation occurs, heme is able to exert its pro-oxidant and cytotoxic action. The amount of free heme must be tightly controlled to maintain cellular homeostasis and avoid pathological conditions (Chiabrando et al. 2014). The heme transporter FLVCR is expressed in intestine and liver tissue, but also in developing erythroid cells where it is required to protect them from heme toxicity (Quigley et al, 2004; Rey et al, 2008). Two different isoforms have been described. FLVCR1-1 (FLVCR1a) resides in the plasma membrane and is responsible for heme detoxification in several cell types, such as erythroid progenitors, endothelial cells, hepatocytes, lymphocytes and intestinal cells.
Where:
  ferroheme = ferroheme b(2-)
Evidence (PubMed): 18815190, 24782769, 15369674
Follows, from another pathway: heme b(in) = heme b(out) (in Heme biosynthesis)
Leads on, in another pathway, to: ALB binds extracellular heme (in Heme biosynthesis)

Step 17: FTMT 24mer oxidises 4Fe2+ to 4Fe(3+)O(OH)
4 O2 + 4 Fe2+ + 4 H+ => 4 Fe(3+)O(OH)
Compartment: mitochondrial matrix
Enzyme or catalyst: FTMT 24mer, ferroxidase activity (EC 1.16.3.1)
Mitochondrial ferritin (FTMT) is specifically taken up by the mitochondria and processed to a mature protein that assembles into functional ferritin shells. It is a homooligomer of 24 subunits, is roughly spherical and contains a central cavity into which the mineral iron core is deposited. FTMT possesses ferroxidase activity. Iron is taken up in the ferrous form (Fe2+) and deposited as ferric hydroxide (Fe(3+)O(OH)) after oxidation. FTMT may play an important role in the regulation of iron homeostasis in the mitochondrion (Levi et al. 2001, Langlois d'Estaintot et al. 2004).
Where:
  Fe(3+)O(OH) = iron(III) oxide-hydroxide(1-)
  FTMT 24mer = complex of 24 FTMT
Evidence (PubMed): 11323407, 15201052

Step 18: ACO1 binds 4Fe-4S
4Fe-4S + ACO1 => ACO1:4Fe-4S
Compartment: cytosol
Enzyme or catalyst: ACO1, iron-sulfur cluster binding
Positive regulators: Fe2+
Iron and citrate are essential for the metabolism of most organisms so their regulation is critical for normal physiology and survival. Depending on cellular conditions, cytoplasmic aconitate hydratase (ACO1 aka iron regulatory protein 1, IRP1) can assume two different functions. During iron scarcity or oxidative stress, ACO1 functions as IRP1, binding to iron responsive elements (IREs) to modulate the translation of iron metabolism genes. In iron-rich conditions, IRP1 binds an iron-sulfur cluster (4Fe-4S) to function as a cytosolic aconitase. This functional duality of IRP1 connects the translational control of iron metabolising proteins to cellular iron levels.
Under iron-replete conditions, ACO1 binds the cofactor 4Fe-4S cluster and acts as an aconitase, isomerising citrate (CIT) to isocitrate (ISCIT) (Kaptain et al. 1991, Philpott et al. 1994, Dupuy et al. 2006).
Where:
  ACO1:4Fe-4S = complex of 4Fe-4S, ACO1
Evidence (PubMed): 1946430, 8041788, 16407072
Leads on, in another pathway, to: ACO1:4Fe-4S isomerises CIT to ISCIT (in NADPH regeneration)

Step 19: Ferritin Complex oxidises 4Fe2+ to Fe(3+)O(OH)
4 O2 + 4 Fe2+ + 4 H+ => 4 Fe(3+)O(OH)
Compartment: cytosol
Enzyme or catalyst: Ferritin Complex, ferroxidase activity (EC 1.16.3.1)
Ferritin oxidises Fe(2+) ions to Fe(3+), migrates them to its centre, and collects thousands of them as ferric hydroxide (Fe(3+)O(OH)) in the central mineral core from which they can be later remobilised (Harrison & Arrosio 1996).
Where:
  Ferritin Complex = complex of 24 FTH1:FTL
  FTH1:FTL = any of FTH1, FTL
Evidence (PubMed): 8695634

Step 20: SLC46A1 transports hemes from extracellular region to cytosol
Hemes [extracellular region] => Hemes [cytosol]
Enzyme or catalyst: SLC46A1 [plasma membrane], heme transmembrane transporter activity
Uptake of iron from meat happens mostly in the form of ferriheme (FeHM), and via the same transporter that is used for folate. The process is more effective than taking up iron ions (Shayeghi M et al, 2005). In general, heme transporters do not differentiate between ferroheme and ferriheme.
Where:
  Hemes = any of heme, FeHM
  FeHM = ferriheme b
Evidence (PubMed): 16143108

Step 21: Export of heme to the blood by ABCG2
ferroheme [cytosol] + H2O [cytosol] + ATP [cytosol] => heme [extracellular region] + ADP [cytosol] + Pi [cytosol] + H+ [cytosol]
Enzyme or catalyst: ABCG2 tetramer [plasma membrane], ABC-type heme transporter activity (EC 7.6.2.5)
Heme is utilised as a prosthetic group in the production of hemoproteins inside cells. However, when intracellular heme accumulation occurs, heme is able to exert its pro-oxidant and cytotoxic action. The amount of free heme must be tightly controlled to maintain cellular homeostasis and avoid pathological conditions (Chiabrando et al. 2014). The tetrameric efflux pump ATP-binding cassette sub-family G member 2 (ABCG2) (Xu et al. 2004) can relieve cells from toxic heme concentrations even against a concentration gradient. It is expressed in placenta, liver, and small intestine (Krishnamurthy et al. 2004, Doyle & Ross 2003, Zhang et al. 2003).
Where:
  ABCG2 tetramer = complex of 4 HC-ABCG2
  HC-ABCG2: with L-cystine (cross-link) at 603
Evidence (PubMed): 15044468, 14576842, 24782769, 15001581, 12958161
Follows, from another pathway: heme b(in) = heme b(out) (in Heme biosynthesis)
Leads on, in another pathway, to: ALB binds extracellular heme (in Heme biosynthesis)

Step 22: HMOX1 dimer, HMOX2 cleave heme
ferroheme + 3 NADPH + 3 O2 => BV + Fe2+ + 3 H2O + CO + 3 NADP+
Compartment: cytosol
Enzyme or catalyst: HMOX1 dimer, HMOX2 [endoplasmic reticulum membrane], heme oxygenase (decyclizing) activity (EC 1.14.14.18)
Heme oxygenases (HMOXs) cleaves the heme ring at the alpha-methene bridge to form bilverdin. This reaction forms the only endogenous source of carbon monoxide. HMOX1 is inducible and is thought to have an antioxidant role as it is activated in virtually all cell types and by many types of "oxidative stress" (Poss & Tonegawa 1997). HMOX1 forms dimers/oligomers in the endoplasmatic reticulum. This oligomerization is crucial for the stabilization and function of HMOX1 in the ER (Hwang et al. 2009). HMOX2 is non-inducible.
Where:
  BV = biliverdin(2-)
  CO = carbon monoxide
  HMOX1 dimer, HMOX2 = any of HMOX1 dimer, HMOX2
  HMOX1 dimer = complex of 2 HMOX1
Evidence (PubMed): 9380736, 19556236
Follows, from another pathway: heme b(in) = heme b(out) (in Heme biosynthesis); HMOX1 gene produces HMOX1 dimer (in Heme signaling)
Leads on, in another pathway, to: CO diffuses into the mitochondrial inner membrane (in Cytoprotection by HMOX1); CO diffuses out of the cell (in Cytoprotection by HMOX1); BLVRA:Zn2+, BLVRB reduce BV to BIL (in Heme degradation)

Genes (sub-pathways included) (59): ABCG2, ACO1, ALAD, ATP6AP1, ATP6V0A1, ATP6V0A2, ATP6V0A4, ATP6V0B, ATP6V0C, ATP6V0D1, ATP6V0D2, ATP6V0E1, ATP6V0E2, ATP6V1A, ATP6V1B1, ATP6V1B2, ATP6V1C1, ATP6V1C2, ATP6V1D, ATP6V1E1, ATP6V1E2, ATP6V1F, ATP6V1G1, ATP6V1G2, ATP6V1G3, ATP6V1H, CAND1, CP, CUL1, CYBRD1, FBXL5, FLVCR1, FTH1, FTL, FTMT, GLRX3, HEPH, HFE, HMOX1, HMOX2, IREB2, LCN2, MCOLN1, NEDD8, RPS27A, SKP1, SLC11A2, SLC22A17, SLC40A1, SLC46A1, STEAP3, STEAP4, TCIRG1, TF, TFR2, TFRC, UBA52, UBB, UBC